SBML model, repository egonw/xenobiotic-metabolism: WP4265

Publication: PMID 23519123

Metabolism of Ethanol resulting in production of ROS by CYP2E1. Also includes a list of other CYP2E1 substrates and their metabolite outcomes. This pathway is also available for rat and human.
[Label:ac972] Label cannot be part of reaction. Tranforming to Unknown [Label:e2f05] Label cannot be part of reaction. Tranforming to Unknown [UnknownPositiveInfluenceReaction:iddf9c1449] Reaction should contain only one reactant and one product.

Compartments: Nucleus  (size 1); default (size 1)

Species
- Isoflurane [default]: symbol species_0; initial 0; CHEBI:6015
- Nfe2l2 [default]: symbol species_1; initial 0; Ensembl ENSMUSG00000015839
- Cyp2e1 [default]: symbol species_2; initial 0; Ensembl ENSMUSG00000025479
- Fluoride [default]: symbol species_3; initial 0; CHEBI:17051
- Mapk8 [default]: symbol species_4; initial 0; Ensembl ENSMUSG00000021936
- ARE [Nucleus ]: symbol species_5; initial 0
- Mafg [default]: symbol species_6; initial 0; Ensembl ENSMUSG00000051510
- SP600125 [default]: symbol species_7; initial 0
- e10d9 [default]: symbol species_8; initial 0
- staurosporine [default]: symbol species_9; initial 0; CHEBI:57491
- Promoter [Nucleus ]: symbol species_10; initial 0
- Maff [default]: symbol species_11; initial 0; Ensembl ENSMUSG00000042622
- Map2k1 [default]: symbol species_12; initial 0; Ensembl ENSMUSG00000004936
- Mafk [default]: symbol species_13; initial 0; Ensembl ENSMUSG00000018143
- Diallyl sulfide [default]: symbol species_14; initial 0; CHEBI:4489
- Sevoflurane [default]: symbol species_15; initial 0; CHEBI:9130
- PKCζ siRNA
PPSI [default]: symbol species_16; initial 0
- Nfe2l2 [default]: symbol species_17; initial 0; Ensembl ENSMUSG00000015839
- Halothane [default]: symbol species_18; initial 0; CHEBI:5615
- Cyp2e1 [default]: symbol species_19; initial 0; Ensembl ENSMUSG00000025479
- Map2k2 [default]: symbol species_20; initial 0; Ensembl ENSMUSG00000035027
- siRNA [default]: symbol species_21; initial 0
- Vitamin C [default]: symbol species_22; initial 0; CHEBI:38290
- U0126 [default]: symbol species_23; initial 0; CHEBI:90693
- Enflurane [default]: symbol species_24; initial 0; HMDB HMDB0014373
- ethanol [default]: symbol species_25; initial 0; CHEBI:16236
- Protein kinase C [default]: symbol species_26; initial 0; UniProt Q1MX41
- Chlorzoxazone [default]: symbol species_27; initial 0; CHEBI:3655
- NAPQI [default]: symbol species_28; initial 0; CHEBI:29132
- Methoxyflurane [default]: symbol species_29; initial 0; CHEBI:6843
- acetaldehyde [default]: symbol species_30; initial 0; CHEBI:15343
- Oxidative Stress (Mus musculus) [default]: symbol species_31; initial 0
- Acetaminophen [default]: symbol species_32; initial 0; CHEBI:46195
- Trifluoroacetic acid [default]: symbol species_33; initial 0; CHEBI:45892
- ROS [default]: symbol species_34; initial 0
- Sp1 [default]: symbol species_35; initial 0; Ensembl ENSMUSG00000001280
- 6-Hydroxychlorzoxazone [default]: symbol species_36; initial 0; HMDB HMDB0060998
- Sp1 [default]: symbol species_37; initial 0; Ensembl ENSMUSG00000001280

Reactions
1. idf0a0abbd (biochemical reaction): Nfe2l2 [default] (species_1) => ARE [Nucleus ]
2. id878cd052 (biochemical reaction): Protein kinase C [default] => Mapk8 [default]
   complete inhibitor: PKCζ siRNA
PPSI [default]
3. id414e31f8 (biochemical reaction): Promoter [Nucleus ] => Cyp2e1 [default] (species_19)
4. iddf9c1449: e10d9 [default] => Nfe2l2 [default] (species_1)
   complete inhibitor: U0126 [default]
5. idfa21067f (biochemical reaction): Mapk8 [default] => Sp1 [default] (species_35)
   complete inhibitor: SP600125 [default]
6. id2ee38568 (biochemical reaction): ethanol [default] => acetaldehyde [default] + ROS [default]
   catalyst: Cyp2e1 [default] (species_19)
   complete inhibitor: siRNA [default]
7. id5caec415 (biochemical reaction): ROS [default] => Protein kinase C [default]
   complete inhibitor: Vitamin C [default]
8. idfcaf8cd8 (catalysis): ROS [default] => e10d9 [default]
9. idb847e43a (biochemical reaction): ROS [default] => Oxidative Stress (Mus musculus) [default]
10. id7e4ce422 (biochemical reaction): Cyp2e1 [default] (species_19) => ROS [default]
11. id776544f3 (biochemical reaction): Sp1 [default] (species_35) => Sp1 [default] (species_37)